Organism: Clostridium kluyveri (strain ATCC 8527 / DSM 555 / NBRC 12016 / NCIMB 10680 / K1)

Sub-pathway: acetyl-CoA from acetate
Step 1 of 2: Acetate kinase, gene ackA (CKL_1391), UniProt A5N802, EC 2.7.2.1
  acetate + ATP = acetyl phosphate + ADP [RHEA:11352]
  Cofactors: Mg(2+), Mn(2+)
  Location: Cytoplasm
  Function: Catalyzes the formation of acetyl phosphate from acetate and ATP. Can also catalyze the reverse reaction.
  Evidence for the pathway: by sequence model

Pathway: acetyl-CoA biosynthesis (metabolic intermediate biosynthesis) in Clostridium kluyveri (strain ATCC 8527 / DSM 555 / NBRC 12016 / NCIMB 10680 / K1).
